Pathway figure: Simulation of information flow in network models predicts several important interactions mediating the synergy of CDK4 and IGF1R inhibition, including AKT pathway members
Paper: Drug Synergy Screen and Network Modeling in Dedifferentiated Liposarcoma Identifies CDK4 and IGF1R as Synergistic Drug Targets. Martin L. Miller, et al. Sci Signal. ;6(294):ra85-ra85. PMC4000046, Figure 6
Possible Homo sapiens genes, matched automatically to the figure's text: RPS6KB1, RPS6KB2, SRC, MAPK3

Caption: Simulation of information flow in network models predicts several important interactions mediating the synergy of CDK4 and IGF1R inhibition, including AKT pathway members. Network edges ranked by their contribution to the model-simulated synergy between CDK4 and IGF1R inhibitors. Each edge was removed in turn and the effect on the cell viability synergy score was recalculated and expressed as the percent suppression of original synergy score. The leave-edge-out calculations were performed using the 100 lowest error models.
